TLR2, TLR3 and TLR9 regulate a robust immune response following HSV-1 infection
Pathological processes activated by herpes simplex virus-1 (HSV-1) infection in the cornea. Lulia Koujah, et al. Cell Mol Life Sci. ;76(3):405-419. PMC6349487, F3

TLR2, TLR3 and TLR9 regulate a robust immune response following HSV-1 infection. TLR2 resides on the cell surface and recognizes viral proteins. TLR2 signals through a myeloid differentiation factor 88 (MyD88) or toll-interleukin 1 receptor domain containing adaptor protein (TIRAP)-dependent cascade, resulting in the recruitment of IR-1R-associated protein kinase (IRAK1) and TNF receptor associated factor 6 (TRAF6), both of which are upstream of the IKK complex and NF-κB. TLR9 is expressed in the endosome and recognizes the virus by rich CpG sequences and signal through MyD88-dependent pathway that induce NF-κB activation. TLR3 is also expressed in the endosome and recognizes dsRNA. TLR3 signals through MyD88-dependent pathway, activating NF-κB, as well as TIR-domain-containing adapter-inducing interferon-β (TRIF), which is upstream of TBK-1, and leads to the activation of IRF-3.

Candidate Homo sapiens genes, from OCR of the figure and alias matching: TLR2, TLR9, TLR3, TBK1, TRAF6, IRF3, TIRAP, MYD88
